MNXR195483: L-amino acid ligase (Ala-Met)

Reaction: L-alanine (MNXM1105732) + ATP (MNXM3) + L-methionine (MNXM738804) = Ala-Met (MNXM1370131) + ADP (MNXM40333) + phosphate (MNXM9)
Not balanced or not checked.
Compounds:
- L-alanine (MNXM1105732; chebi:57972), C3H7NO2, charge 0, SMILES C[C@H]([NH3+])C(=O)[O-]
- ATP (MNXM3; chebi:30616), C10H12N5O13P3, charge -4, SMILES NC1=NC=NC2=C1N=CN2[C@@H]1O[C@H](COP(=O)([O-])OP(=O)([O-])OP(=O)([O-])[O-])[C@@H](O)[C@H]1O
- L-methionine (MNXM738804; chebi:57844), C5H11NO2S, charge 0, SMILES CSCC[C@H]([NH3+])C(=O)[O-]
- Ala-Met (MNXM1370131; seedM:cpd15589)
- ADP (MNXM40333; chebi:456216), C10H12N5O10P2, charge -3, SMILES NC1=NC=NC2=C1N=CN2[C@@H]1O[C@H](COP(=O)([O-])OP(=O)([O-])[O-])[C@@H](O)[C@H]1O
- phosphate (MNXM9; chebi:43474), HO4P, charge -2, SMILES [H]OP(=O)([O-])[O-]

The same reaction in each source database:
- ModelSEED rxn09909 (L-amino acid ligase (Ala-Met); LAAL20): ATP + L-Alanine + L-Methionine = ADP + Phosphate + H+ + Ala-Met
